MNXR200448: reaction in the MetaNetX namespace

Reaction: GDP + lacto-N-fucopentaose II + H(+) = GDP-beta-L-fucose + beta-D-Gal-(1->3)-beta-D-GlcNAc-(1->3)-beta-D-Gal-(1->4)-D-Glc
Mass and charge balanced.
Compounds:
- GDP (MNXM1103285; chebi:58189), C10H12N5O11P2, charge -3, SMILES NC1=NC2=C(N=CN2[C@@H]2O[C@H](COP(=O)([O-])OP(=O)([O-])[O-])[C@@H](O)[C@H]2O)C(=O)N1
- lacto-N-fucopentaose II (MNXM1560088; metacycM:CPD-26513), C32H55NO25, charge 0, SMILES CC(=O)N[C@H]1[C@H](O[C@H]2[C@@H](O)[C@@H](CO)O[C@@H](O[C@H]3[C@H](O)[C@@H](O)C(O)O[C@@H]3CO)[C@@H]2O)O[C@H](CO)[C@@H](O[C@H]2O[C@@H](C)[C@@H](O)[C@@H](O)[C@@H]2O)[C@@H]1O[C@@H]1O[C@H](CO)[C@H](O)[C@H](O)[C@H]1O
- H(+) (MNXM1; mnx:PROTON), H, charge 1, SMILES [H+]
- GDP-beta-L-fucose (MNXM1364176; chebi:57273), C16H23N5O15P2, charge -2, SMILES C[C@@H]1O[C@H](OP(=O)([O-])OP(=O)([O-])OC[C@H]2O[C@@H](N3C=NC4=C3N=C(N)NC4=O)[C@H](O)[C@@H]2O)[C@@H](O)[C@H](O)[C@@H]1O
- beta-D-Gal-(1->3)-beta-D-GlcNAc-(1->3)-beta-D-Gal-(1->4)-D-Glc (MNXM733643; chebi:30248), C26H45NO21, charge 0, SMILES CC(=O)N[C@H]1[C@H](O[C@H]2[C@@H](O)[C@@H](CO)O[C@@H](O[C@H]3[C@H](O)[C@@H](O)C(O)O[C@@H]3CO)[C@@H]2O)O[C@H](CO)[C@@H](O)[C@@H]1O[C@@H]1O[C@H](CO)[C@H](O)[C@H](O)[C@H]1O
EC numbers: 2.4.1

The same reaction in each source database:
- MetaCyc RXN-23984: GDP-beta-L-fucose + lacto-N-tetraose => lacto-N-fucopentaose II + GDP + H+
